OA is a condition that involves the breakdown of cartilage in the joints
Pyroptosis in Osteoarthritis: Molecular Mechanisms and Therapeutic Implications. Yeping Chen, et al. J Inflamm Res. 2024;17(NA). PMC10860821, F3

OA is a condition that involves the breakdown of cartilage in the joints. The role of pyroptosis, which is the rupture of cells, in the progression of OA has been studied. MLS and chondrocytes, which are cells in the joints, can detect foreign substances and activate an inflammatory response through the assembly of NLRP3 inflammasome. This can lead to the rupture of synoviocytes and the release of inflammatory factors that cause synovial fibroblasts to be affected. In addition, chondrocytes can activate MAPK and NF-κB signaling pathways, leading to the expression of MMP13 and ADAMTS5 while reducing the synthesis of Col-2 and Aggrecan, which are important components of cartilage. Pyroptosis of chondrocytes can also result in the release of inflammatory factors such as IL-1β and IL-18, which fuel each other in a vicious cycle, leading to the formation of osteophytes and worsening of OA

Text mining of the figure suggests these Homo sapiens genes: NLRP3, IL1B, ADAMTS5
